Organisms with evidence: Arabidopsis thaliana col, Solanum tuberosum
Source: MetaCyc

Reaction steps:
1. L-phenylalanine => cinnamate + ammonium (EC 4.3.1.25, 4.3.1.24)
   enzyme: phenylalanine ammonia lyase [Ustilago maydis], encoded by PAL1 (UMAG_00078); cofactors: 3,5-dihydro-5-methylidene-4H-imidazol-4-one
   enzyme: phenylalanine ammonia lyase [Streptomyces maritimus], encoded by encP (Q9KHJ9); cofactors: 3,5-dihydro-5-methylidene-4H-imidazol-4-one
   enzyme: phenylalanine ammonia lyase, gene not recorded; cofactors: 3,5-dihydro-5-methylidene-4H-imidazol-4-one
   enzyme: phenylalanine ammonia-lyase [Rhodotorula glutinis], encoded by PAL (Q2VMT1); cofactors: 3,5-dihydro-5-methylidene-4H-imidazol-4-one
   enzyme: phenylalanine ammonia lyase [Arabidopsis thaliana], encoded by PAL1
2. cinnamate + oxygen + a reduced [NADPH-hemoprotein reductase] => 4-coumarate + H2O + an oxidized [NADPH-hemoprotein reductase] (EC 1.14.14.91)
   enzyme: cinnamate 4-hydroxylase [Arabidopsis thaliana], encoded by CYP73A5 (At2g30490); located in endoplasmic reticulum
3. 4-coumarate + a reduced [NADPH-hemoprotein reductase] + oxygen => trans-caffeate + H2O + an oxidized [NADPH-hemoprotein reductase] (EC 1.14.14.96)
   enzyme: 4-coumarte,NADPH:oxygen oxidoreductase (3-hydroxylating) [Arabidopsis thaliana], encoded by CYP98A3 (At2g40890); located in endoplasmic reticulum
4. trans-caffeate + coenzyme A + ATP => (E)-caffeoyl-CoA + AMP + diphosphate (EC 6.2.1.12)
   enzyme: trans-caffeate--CoA ligase [Petroselinum crispum], encoded by 4CL2 (P14913)
   enzyme: trans-caffeate coenzyme A ligase [Arabidopsis thaliana], encoded by 4CL1 (At1g51680)
   enzyme: trans-caffeate:CoA ligase [Petunia x hybrida], encoded by CNL (I3PB36); located in peroxisome
   enzyme: caffeate-CoA ligase, gene not recorded
   enzyme: caffeoyl-CoA synthetase [Sphingomonas sp. SYK6], encoded by ferA (Q8RR27)
   enzyme: caffeate coenzyme A ligase [Arabidopsis thaliana], encoded by 4CL2 (At3g21240)
5. S-adenosyl-L-methionine + (E)-caffeoyl-CoA => H+ + feruloyl-CoA + S-adenosyl-L-homocysteine (EC 2.1.1.104)
   enzyme: caffeoyl-CoA O-methyltransferase [Arabidopsis thaliana], encoded by CCOAOMT1 (At4g34050), TSM1 (At1g67990)
   enzyme: caffeoyl-CoA-O-methyltransferase [Capsicum chinense], encoded by CCoAOMT (O81646)
   enzyme: caffeoyl-CoA O-methyltransferase [Arabidopsis thaliana], encoded by CCoAOMT7 (At4g26220); cofactors: Mg2+
   enzyme: caffeoyl-CoA 3-O-methyltransferase [Mesembryanthemum crystallinum], encoded by PFOMT (Q6YI95); activated by Zn2+, Ca2+, Mg2+, Co2+; inhibited by Cu2+
   enzyme: caffeoyl-CoA O-methyltransferase [Oryza sativa], encoded by ROMT-15 (Os08g0498100); cofactors: Mg2+
   enzyme: caffeoyl-CoA 3-O methyltransferase [Coffea canephora], encoded by CCoAOMT1 (A4ZKM6)
6. S-adenosyl-L-methionine + trans-caffeate => H+ + ferulate + S-adenosyl-L-homocysteine (EC 2.1.1.68)
   enzyme: caffeate O-methyltransferase [Fragaria x ananassa], encoded by FaOMT (Q9M602)
   enzyme: caffeate 3-O-methyltransferase [Populus trichocarpa], encoded by COMT2 (C6FFB6), COMT1 (A9P830)
   enzyme: caffeate o-methyltransferase, gene not recorded
   enzyme: caffeate 3-O-methyltransferase [Mesembryanthemum crystallinum], encoded by PFOMT (Q6YI95); activated by Zn2+, Ca2+, Co2+, Mg2+; inhibited by Cu2+
   enzyme: caffeate O-methyltransferase [Rosa chinensis], encoded by RcOMT3 (Q7X9I9)
   enzyme: caffeate o-methyltransferase [Arabidopsis thaliana], encoded by OMT1
   follows step 3
7. ferulate + ATP + coenzyme A => feruloyl-CoA + AMP + diphosphate (EC 6.2.1.34)
   enzyme: ferulate coenzyme A ligase [Arabidopsis thaliana], encoded by 4CL3 (At1g65060), 4CL1 (At1g51680)
   enzyme: feruloyl-CoA synthetase [Sphingomonas sp. SYK6], encoded by ferA (Q8RR27)
8. feruloyl-CoA + tyramine <=> H+ + N-feruloyltyramine + coenzyme A (EC 2.3.1.110)
   enzyme: feruloyl-CoA:tyramine  N-(hydroxycinnamoyl)transferase, gene not recorded (protein tyramine N-hydroxycinnamoyltransferase); inhibited by Zn2+, Fe2+, Cu2+
   enzyme: feruloyl-CoA:tyramine N-(hydroxycinnamoyl)transferase, gene not recorded (protein tyramine N-hydroxycinnamoyltransferase); activated by ethanol; inhibited by L-tyrosine benzyl ester
   enzyme: feruloyl-CoA:tyramine N-(hydroxycinnamoyl)transferase, gene not recorded (protein tyramine hydroxycinnamoyltransferase); activated by Mn2+, Cu2+, Ca2+, Mg2+; inhibited by Fe2+, Zn2+
   enzyme: feruloyl-CoA:tyramine N-(hydroxycinnamoyl)transferase, gene not recorded (protein tyramine N-hydroxycinnamoyltransferase)
   enzyme: feruloyl-CoA:tyramine N-(hydroxycinnamoyl)transferase [Solanum tuberosum], encoded by THT
   follows step 5
9. oleoyl-CoA + H2O => H+ + oleate + coenzyme A (EC 3.1.2.2)
   enzyme: oleoyl-CoA hydrolase [Homo sapiens], encoded by ACOT1 (Q86TX2); located in cytosol, cytoplasm
   enzyme: oleoyl-CoA thioesterase [Arabidopsis thaliana], encoded by ACH2 (At1g01710)
   enzyme: oleoyl-CoA hydrolase [Homo sapiens], encoded by ACOT2 (P49753); located in mitochondrion, mitochondrial lumen, peroxisome
   enzyme: oleoyl-CoA hydrolase [Homo sapiens], encoded by ACOT4 (Q8N9L9); located in peroxisome
10. oleate + oxygen + a reduced [NADPH-hemoprotein reductase] => 18-hydroxyoleate + an oxidized [NADPH-hemoprotein reductase] + H2O (EC 1.14.14.80)
   enzyme: oleate ω-hydroxylase [Arabidopsis thaliana], encoded by CYP704B1 (At1g69500), CYP86A8 (At2g45970)
   enzyme: oleate 18-hydroxylase [Arabidopsis thaliana], encoded by CYP86A1 (At5g58860); located in endoplasmic reticulum
   enzyme: oleate ω-hydroxylase [Oryza sativa], encoded by CYP704B2 (Q8S7V0)
11. 18-hydroxyoleate + NADP+ => 18-oxo-oleate + NADPH + H+ (EC 1.1.1.-)
   enzyme: ω-hydroxyacid dehydrogenase, gene not recorded
   enzyme: 18-hydroxyoleate dehydrogenase [Arabidopsis thaliana], encoded by HTH (At1g72970)
12. 18-oxo-oleate + NADP+ + H2O => α,ω-9Z-octadecenedioate + NADPH + 2 H+ (EC 1.2.1.-)
   no enzyme is linked to this step in the database
13. α,ω-9Z-octadecenedioate + coenzyme A + ATP => ω-carboxy-(9Z)-octadec-9-enoyl-CoA + diphosphate + AMP (EC 6.2.1.3)
   no enzyme is linked to this step in the database
14. docosanoyl-CoA + a reduced [NADPH-hemoprotein reductase] + oxygen => 22-hydroxy-docosanoyl-CoA + an oxidized [NADPH-hemoprotein reductase] + H2O (EC 1.14.14.-)
   enzyme: docosanoyl-CoA 22-hydroxylase [Arabidopsis thaliana], encoded by CYP86B1 (At5g23190); located in endoplasmic reticulum, chloroplast
15. 22-hydroxy-docosanoyl-CoA + NADP+ => 22-oxo-docosanoyl-CoA + NADPH + H+ (EC 1.1.1.-)
   no enzyme is linked to this step in the database
16. 22-oxo-docosanoyl-CoA + NADP+ + H2O => 22-carboxy-docosanoyl-CoA + NADPH + 2 H+ (EC 1.2.1.-)
   no enzyme is linked to this step in the database
17. 22-carboxy-docosanoyl-CoA + sn-glycerol 3-phosphate => coenzyme A + 2-C22:0-DCA-LPA (EC 2.3.1.198)
   enzyme: sn-2-glycerol-3-phosphate C22:0-DCA-CoA acyl transferase [Arabidopsis thaliana], encoded by AT3G11430 (At3g11430)
18. palmitoyl-CoA + H2O => H+ + palmitate + coenzyme A (EC 3.1.2.2)
   enzyme: palmitoyl-CoA hydrolase [Homo sapiens], encoded by ACOT1 (Q86TX2); located in cytosol, cytoplasm
   enzyme: Acyl-coenzyme A thioesterase 8 [Homo sapiens], encoded by ACOT8 (O14734); located in peroxisomal lumen, peroxisome, mitochondrion, cytoplasm
   enzyme: acyl-coenzyme A thioester hydrolase, gene not recorded
   enzyme: Cytosolic acyl coenzyme A thioester hydrolase-like [Homo sapiens], encoded by ACOT7L (Q6ZUV0); located in nuclear lumen, cytosol, cytoplasm
   enzyme: palmitoyl-CoA thioesterase [Arabidopsis thaliana], encoded by ACH2 (At1g01710)
   enzyme: palmitoyl-CoA hydrolase [Homo sapiens], encoded by ACOT4 (Q8N9L9); located in peroxisome
   enzyme: palmitoyl-CoA hydrolase [Homo sapiens], encoded by ACOT2 (P49753); located in mitochondrion, mitochondrial lumen, peroxisome
   enzyme: palmitoyl-CoA hydrolase, gene not recorded (protein PHYLLO [multifunctional])
   enzyme: Cytosolic acyl coenzyme A thioester hydrolase [Homo sapiens], encoded by ACOT7 (O00154); located in cytosol, mitochondrion, cytoplasm, nuclear lumen
   enzyme: palmitoyl-CoA thioesterase [Arabidopsis thaliana], encoded by PHYLLO; located in chloroplast
   enzyme: palmitoyl-CoA thioesterase [Homo sapiens], encoded by @TAX-9606
19. palmitate + oxygen + a reduced [NADPH-hemoprotein reductase] => 16-hydroxypalmitate + an oxidized [NADPH-hemoprotein reductase] + H2O (EC 1.14.14.80)
   enzyme: palmitate ω-hydroxylase [Oryza sativa], encoded by CYP704B2 (Q8S7V0)
   enzyme: palmitate ω-hydroxylase [Arabidopsis thaliana], encoded by CYP704B1 (At1g69500), CYP86A8 (At2g45970)
20. 16-hydroxypalmitate + coenzyme A + ATP => 16-hydroxypalmitoyl-CoA + diphosphate + AMP (EC 6.2.1.3)
   enzyme: 16-hydroxypalmitoyl-CoA synthetase [Arabidopsis thaliana], encoded by LACS2 (At1g49430)

Genes (40): PAL1, encP, PAL, CYP73A5, CYP98A3, 4CL2, 4CL1, CNL, ferA, CCOAOMT1, TSM1, CCoAOMT, CCoAOMT7, PFOMT, ROMT-15, CCoAOMT1, FaOMT, COMT2, RcOMT3, COMT1, OMT1, 4CL3, THT, ACOT1, ACH2, ACOT2, ACOT4, CYP704B1, CYP86A1, CYP86A8, CYP704B2, HTH, CYP86B1, AT3G11430, ACOT8, ACOT7L, ACOT7, PHYLLO, @TAX-9606, LACS2

The pathway described above is: suberin monomers biosynthesis

Identifier: PWY-1121
Pathway class: Metabolic Clusters; Plant Cell Structures
Linked pathways: docosanoyl-CoA -> very long chain fatty acid biosynthesis II; palmitoyl-CoA -> palmitate biosynthesis II (type II fatty acid synthase); oleoyl-CoA -> oleate biosynthesis I (plants); L-phenylalanine -> L-phenylalanine biosynthesis II
Expected taxonomic range: Tracheophyta
References: PMID 17259262, 19525321, 19846769, 19759341

Summary:
Suberin is a polymeric plant cell wall constituent mainly found in the epidermal tissues of underground plant parts. Suberin consists of two domains, a polyaromatic and a polyaliphatic domain. The polyaromatics are predominately located within the primary cell wall, and the polyaliphatics are located between the primary cell wall and the plasmalemma. The two domains are supposed to be cross-linked. The exact qualitative and quantitative composition of suberin monomers varies in different species. The major monomers found in the potato tuber polyaliphatics are ω-hydroxyacids (mainly 18-hydroxyoleate) and α,ω-diacids (mainly α,ω-9Z-octadecenedioate). The monomers of the polyaromatics are hydroxycinnamic acids and derivatives. N-feruloyltyramine is a major aromatic monomer found in suberized potato tubers. In addition to the aromatics and aliphatics components, glycerol has been reported a major suberin component. The role of glycerol is proposed to interlink aliphatic monomers, and possibly also to link polyaliphatics to polyaromatics, during suberin polymer assembly [PMID 17259262]. The polymerization step of aromatic monomers has been shown to involve a peroxidase reaction.

Note that the biosynthesis of suberin aliphatic monomers shares the same upstream reactions with cutin biosynthesis, and the biosynthesis of the aromatic monomers shares the same upstream reactions with lignin biosynthesis. Although both suberin and cutin contain aliphatic monomers, suberin differs from cutin by the chain length of aliphatic monomers, which can range from C16 to C32 (cutin only contains C16-C18).

The pathway depicted here represents the biosynthesis of the major suberin monomers, namely 18-hydroxyoleate, α,ω-9Z-octadecenedioate, and N-feruloyltyramine, characterized in potato, as well as very long chain aliphatic monomers found in many plants. It also shows the production of 16-hydroxypalmitate, a precursor of an important component of aromatic suberin in Arabidopsis [PMID 19759341, 19846769].
